2,4-substituted-furan phosphate (cpd24812) in ModelSEED biochemistry

formula C6H4O7P, charge -3, mass 222.0; SMILES O=C([O-])c1cc(COP(=O)([O-])[O-])co1; InChIKey HBBAYUWHMCZRLK-UHFFFAOYSA-K

MetaCyc CPD-7638

Formed in:
- phosphate-ester-of-dihydrofuran => H2O + 2,4-substituted-furan phosphate (rxn24622)
Consumed in:
- ATP + H+ + 2,4-substituted-furan phosphate + NADH-P-OR-NOP <=> ADP + Phosphate + 2-furaldehyde phosphate + NAD-P-OR-NOP (rxn24627)
- ATP + NADPH + H+ + 2,4-substituted-furan phosphate <=> NADP + ADP + Phosphate + 2-furaldehyde phosphate (rxn37347)
- ATP + NADH + H+ + 2,4-substituted-furan phosphate <=> NAD + ADP + Phosphate + 2-furaldehyde phosphate (rxn37348)